Drug: Netarsudil and latanoprost
KEGG drug D11558
Also called: Rocklatan (TN); Roclanda (TN)

Properties:
Component: (Netarsudil mesylate | Netarsudil), Latanoprost

Efficacy:
Antiglaucoma

Diseases:
Open-angle glaucoma

Class:
Ophthalmic agent
DG03201  Intraocular pressure lowering agent

Classification:
Anatomical Therapeutic Chemical (ATC) classification > S SENSORY ORGANS > S01 OPHTHALMOLOGICALS > S01E ANTIGLAUCOMA PREPARATIONS AND MIOTICS > S01EE Prostaglandin analogues > S01EE51 Latanoprost and netarsudil
USP drug classification > Ophthalmic Agents > Ophthalmic Agents, Combinations > Latanoprost/ Netarsudil
Drug groups > Ophthalmic agent > DG03201  Intraocular pressure lowering agent
Drug classes > Ophthalmic agent > DG03201  Intraocular pressure lowering agent
New drug approvals in Europe [br08329.html] > European public assessment reports (EPAR) authorised medicine

Comment:
ATC code: S01EE51
Product: D11558<US>

Cross-references:
PubChem: 384585534
» Japanese version   » Back
